CLYBL (Homo sapiens): relations recorded in Comparative Toxicogenomics Database
This database curates links between chemicals and genes. Its gene-to-gene pairs are inferred by rule, often only because both genes are linked to the same chemical, so the cited papers may not show a direct effect.

CLYBL has its expression controlled by NOG [PMID 27188386]; TGFB1 [PMID 30165855].
CLYBL is affected by 17beta-estradiol [PMID 30165855]; 2,3,7,8-tetrachlorodibenzodioxine [PMID 21802500]; MeIQx [PMID 20816883]; O-methyleugenol [PMID 32234424]; Resveratrol [PMID 26667767]; acrylamide [PMID 32763439]; aflatoxin B1 [PMID 19770486, 20106945, 21641981, 27153756, 30157460, 33354967]; all-trans-retinoic acid [PMID 33167477]; aristolochic acid A [PMID 33212167]; atrazine [PMID 22378314]; benzo[a]pyrene [PMID 19770486, 21632981, 21802500, 26238291, 27901495, 32234424]; benzo[a]pyrene diol epoxide I [PMID 26238291]; bis(2-ethylhexyl) phthalate [PMID 31163220]; bisphenol A [PMID 31601247]; cisplatin [PMID 24280081, 27594783]; copper(II) sulfate [PMID 19549813]; cyclosporin A [PMID 19770486, 20106945]; dorsomorphin [PMID 27188386]; hydralazine [PMID 17183730]; lipopolysaccharide [PMID 26667767]; methyl methanesulfonate [PMID 23649840]; nickel atom [PMID 25583101]; paracetamol [PMID 25704631, 33387578]; perfluorohexanesulfonic acid [PMID 25812627]; perfluorononanoic acid [PMID 25812627].
CLYBL is affected by perfluorooctane-1-sulfonic acid [PMID 25812627]; perfluorooctanoic acid [PMID 25812627, 26879310]; phenylmercury acetate [PMID 26272509, 27188386]; quercetin [PMID 21632981]; silicon dioxide [PMID 25895662]; temozolomide [PMID 31758290]; trichostatin A [PMID 15901671, 24935251]; urethane [PMID 28818685]; valproic acid [PMID 15901671, 17183730, 17292431, 19101580, 23179753, 24935251 and 5 more].